MNXR176216: RXN-11940.c

Reaction: a perthiol = Thiols (MNXM683597)
Not balanced or not checked.
Compounds:
- a perthiol (named as in the source reaction)
- Thiols (MNXM683597; seedM:cpd28262), HS*, charge 0, SMILES [*]S[H]

The same reaction in each source database:
- ModelSEED rxn22251 (RXN-11940.c): Thiols = Perthiols
